EC 1.8.1.9: thioredoxin-disulfide reductase (BRENDA) (part 16 of 22)

Source tissue (continued):
- kidney (transcription of TXNRD1 involves alternative splicing, leading to a number of transcripts also encoding isoforms of TrxR1 that differ from each other at their N-terminal domains. The TXNRD1_v3 isoform contains an atypical N-terminal glutaredoxin domain. Expression of the transcript of this isoform is found predominantly in testis but is also detected in ovary, spleen, heart, liver, kidney, and pancreas); Homo sapiens [Dammeyer 2008]
- L-929 cell; Mus musculus [Zhang 2007]
- larva; Apis cerana cerana, Chironomus riparius [Yang 2010a, Nair 2012]
- leaf; Spinacia oleracea, Triticum aestivum, Medicago truncatula, Arabidopsis thaliana [Florencio 1988, Serrato 2002, Alkhalfioui 2006, Kirchsteiger 2009, Lepistoe 2009, Toivola 2013, Nikkanen 2019, Cejudo 2021, Montrichard 2019]
- leaf (NTRC may be involved in the scavenging of peroxides produced in green tissues during the day or the night and in seeds during germination); Medicago truncatula [Alkhalfioui 2006]
- leaf (although the OsNTRC gene is expressed in roots and shoots of seedlings, the protein is exclusively found in shoots and mature leaves); Oryza sativa [Serrato 2004]
- leaf (from mature plants, high accumulation); Triticum aestivum [Serrato 2002]
- Leydig cell (TXNRD1_v3 is predominantly expressed in the Leydig cells); Homo sapiens [Dammeyer 2008]
- liver; Rattus norvegicus, Bos taurus, Mus musculus, Meleagris gallopavo [Luthman 1982, Larsson 1973, Martinez-Galisteo 1995, Sun 2001, Cassidy 2006, Turanov 2006, Crosley 2007, Inarrea 2007, Trandafir 2007, Zhang 2008b, Du 2009, Holmgren 2010, Turanov 2010a, Wagner 2010, Sorrentino 2011, Rigobello 2010, Turanov 2010b, Parrilha 2014, Temel 2017]
- liver (isoform TR1, normal and tumor); Mus musculus [Sun 2001]
- liver (liver biopsy sections from hepatocellular carcinoma patients. Elevated exresssion level in tumor tissue compared to internal control); Homo sapiens [Cunnea 2007]
- liver (thioredoxin reductase activity is significantly increased by Picual extra virgin olive oil, but not by Arbequina extra virgin olive oil as compared with palm oil intervention); Mus musculus [Arbones-Mainar 2007]
- liver (transcription of TXNRD1 involves alternative splicing, leading to a number of transcripts also encoding isoforms of TrxR1 that differ from each other at their N-terminal domains. The TXNRD1_v3 isoform contains an atypical N-terminal glutaredoxin domain. Expression of the transcript of this isoform is found predominantly in testis but is also detected in ovary, spleen, heart, liver, kidney, and pancreas); Homo sapiens [Dammeyer 2008]
- LLC1 cell; Mus musculus [Yoo 2007]
- lung; Homo sapiens [Rundlof 2004]
- lung (adenocarcinoma cell line NCI-H441); Homo sapiens [Tamura 1996]
- lung (adenocarcinoma cells, high and low affinity form with respect to heparin); Homo sapiens [Liu 1997]
- lung carcinoma cell; Mus musculus [Wang 2007]
- lung epithelium; Mus musculus [Gray 2007]
- lung epithelium (MLE-15 cell line); Mus musculus [Gray 2007]
- lymph; Homo sapiens [Rundlof 2004]
- M-14-K cell; Homo sapiens [Rundloef 2007]
- M-28-K cell; Homo sapiens [Rundloef 2007]
- M-9-K cell; Homo sapiens [Rundloef 2007]
- mammary gland; Homo sapiens [Rundlof 2004]
- MCF-7 cell; Homo sapiens [Powis 2006, Qiu 2008, Lu 2007, Volonte 2009, Damdimopoulou 2009]
- melanoma cell (amelanotic); Homo sapiens [Schallreuter 1989a]
- melanoma cell (metastatic melanotic); Homo sapiens [Schallreuter 1989a, Schallreuter 1989b, Schallreuter 1989c, Schallreuter 1988]
- mesothelioma cell line (quantification of the expression of alternative mRNA forms (alpha1/2, alpha6, alpha7/8, alpha10/11, alpha13, gamma2-4, and beta1) in six different human malignant mesothelioma cell lines of epithelioid (STAV-AB and M-14-K), sarcomatoid (STAV-FCS and ZL34), or mixed phenotype (M-28-K and M-9-K). The lowest level of TrxR1 is seen for the two sarcomatoid forms (STAV-FCS and ZL34), whereas the epithelioid phenotypes generally show very high levels of TrxR1. The major transcript form expressed in all cell lines is alpha1/2, followed by alpha7/8. The lowest level is observed for alpha6, which comprises less than 1% of the total a forms); Homo sapiens [Rundloef 2007]
- MiaPaCa-2 cell; Homo sapiens [Yan 2009]
- MSK-Leuk1 cell; Homo sapiens [Javvadi 2010]
- nasopharynx; Homo sapiens [Rundlof 2004]
- NCI-H157 cell (TXNRD1_v3 is induced by estradiol or testosterone treatments); Homo sapiens [Dammeyer 2008]
- NCI-H23 cell; Homo sapiens [Prast-Nielsen 2010]
- NCI-H23 cell (TXNRD1_v3 is induced by estradiol or testosterone treatments); Homo sapiens [Dammeyer 2008]
- nervous system (mice lacking Txnrd1 in the nervous system are significantly smaller and display ataxia and tremor. A strikingly patterned cerebellar hypoplasia is observed. Proliferation of the external granular layer is strongly reduced and fissure formation and laminar organisation of the cerebellar cortex is impaired in the rostral portion of the cerebellum. Purkinje cells are ectopically located and their dendrites stunted. The Bergmann glial network is disorganized and shows a pronounced reduction in fiber strength. Neuron-specific inactivation of Txnrd1 does not result in cerebellar hypoplasia, suggesting a vital role for Txnrd1 in Bergmann glia or neuronal precursor cells); Mus musculus [Soerensen 2008]
- nervous system (nervous system-specific Txnrd2 null mice develop normally); Mus musculus [Soerensen 2008]
- neural stem cell (TGF-betA1-treatment up-regulated thioredoxin reductase 1); Rattus norvegicus [Park 2008]
- neuroepithelium; Homo sapiens [Rundlof 2004]
- neuron (cerebellar granule neuron); Rattus norvegicus [Pirazzini 2013]
- NIH-3T3 cell; Mus musculus [Volonte 2009, Turanov 2010a]
- NIH-3T3 cell (TR1 is uniquely overexpressed in cancer cells and its knockdown in a mouse cancer cell line driven by oncogenic k-ras results in orphological changes characteristic of parental (normal) cells, without significant effect on cell growth under normal growth conditions. When grown in serum-deficient medium, TR1 deficient cancer cells lose self-sufficiency of growth, manifest a defective progression in their S phase and a decreased expression of DNA polymerase alpha); Mus musculus [Yoo 2007]
- non-small cell lung cancer cell line (H157, U1810 and H611. Selenium treatment results in increased expression of almost all TrxR1 mRNA variants with increasing concentrations of selenite); Homo sapiens [Selenius 2008]
- outer root sheath (in some case of glucocorticoid-resistant alopecia areata patients, the expression of TrxR1 is decreased in outer root sheath); Homo sapiens [Sohn 2007]
- ovary; Homo sapiens [Rundlof 2004]
- ovary (transcription of TXNRD1 involves alternative splicing, leading to a number of transcripts also encoding isoforms of TrxR1 that differ from each other at their N-terminal domains. The TXNRD1_v3 isoform contains an atypical N-terminal glutaredoxin domain. Expression of the transcript of this isoform is found predominantly in testis but is also detected in ovary, spleen, heart, liver, kidney, and pancreas); Homo sapiens [Dammeyer 2008]
- ovary cancer cell (inhibition of thioredoxin reductase by auranofin induces apoptosis in cisplatin-resistant human ovarian cancer cells); Homo sapiens [Marzano 2007]
- PANC-1 cell; Homo sapiens [Yan 2009]
- pancreas; Homo sapiens [Matsuzaka 2005]
- pancreas (transcription of TXNRD1 involves alternative splicing, leading to a number of transcripts also encoding isoforms of TrxR1 that differ from each other at their N-terminal domains. The TXNRD1_v3 isoform contains an atypical N-terminal glutaredoxin domain. Expression of the transcript of this isoform is found predominantly in testis but is also detected in ovary, spleen, heart, liver, kidney, and pancreas); Homo sapiens [Dammeyer 2008]
- pancreatic islet; Mus musculus [Grankvist 1982]
- parenchyma; Fasciola hepatica [Maggioli 2004]
- PC-12 cell; Rattus norvegicus [Seyfried 2007]
- PC-12 cell Abeta-resistant PC-12 cells display higher levels of thioredoxin and thioredoxin reductase; Rattus norvegicus [Cumming 2007]
- peripheral blood mononuclear cell (TrxR activity declines in during the first 21 days in milk. TrxR may be an important antioxidant defense mechanism in peripheral blood mononuclear cells that is compromised during the periparturient period); Bos taurus [Sordillo 2007]
- placenta; Homo sapiens [Oblong 1993, Nordberg 1998, Gromer 2002, Rundlof 2004, Urig 2006, Hu 2007]
- placenta (thioredoxin reductase activity is reduced in placentas from pregnant women living at high altitude); Homo sapiens [Zamudio 2007]
- prostate cancer cell line; Mus musculus [Singh 2008]
- prostate gland; Homo sapiens, Mus musculus [Rundlof 2004, Singh 2008]
- prostate gland (isoform TR1); Rattus norvegicus [Sun 2001]
- pupa; Apis cerana cerana [Yang 2010a]
- rhabdomyosarcoma cell; Homo sapiens [Powis 2006]
- root (from 2-4-day-old seedlings, high accumulation); Triticum aestivum [Serrato 2002]
- seed; Pisum sativum, Medicago truncatula [Smiri 2013, Montrichard 2019]
- seed (aleurone layer, scutellum, starchy endosperm); Triticum aestivum [Serrato 2002]
- seed (although mRNA encoding both Trx h isoforms (HvTrxh1 and HvTrxh2) is present in embryo and aleurone layers, the corresponding proteins differ in spatiotemporal appearance. HvNTR1 resides in the starchy endosperm during germination); Hordeum vulgare [Shahpiri 2008]
- seed (although mRNA encoding both Trx h isoforms (HvTrxh1 and HvTrxh2) is present in embryo and aleurone layers, the corresponding proteins differ in spatiotemporal appearance. HvNTR2 resides in the starchy endosperm during germination); Hordeum vulgare [Shahpiri 2008]
- seed (low accumulation); Triticum aestivum [Serrato 2002]
- seed (more abundant in cotyledons from dry and germinating seeds); Medicago truncatula [Alkhalfioui 2006]
- seedling; Triticum aestivum, Nicotiana benthamiana, Solanum lycopersicum, Brachypodium distachyon [Serrato 2002, Bernal-Bayard 2014, Najera 2017]
- seedling (root and shoot); Triticum aestivum [Serrato 2002]
- serum; Homo sapiens, Mus musculus, Rattus norvegicus [Karunasinghe 2006, Turanov 2010a, Wang 2013]
- shoot (although the OsNTRC gene is expressed in roots and shoots of seedlings, the protein is exclusively found in shoots and mature leaves); Oryza sativa [Serrato 2004]
- shoot (from 2-4-day-old seedlings, high accumulation); Triticum aestivum [Serrato 2002]
- SiHa cell; Homo sapiens [Javvadi 2010]
- skeletal muscle; Homo sapiens [Rundlof 2004]
- skin; Homo sapiens [Rundlof 2004]
- small cell lung cancer cell line (U1906E and U1906L. Selenium treatment results in increased expression of almost all TrxR1 mRNA variants with increasing concentrations of selenite); Homo sapiens [Selenius 2008]
- small intestine; Homo sapiens [Rundlof 2004]
- SNB-19 cell (human cell glioblastoma); Homo sapiens [Yoo 2007]
- spleen (transcription of TXNRD1 involves alternative splicing, leading to a number of transcripts also encoding isoforms of TrxR1 that differ from each other at their N-terminal domains. The TXNRD1_v3 isoform contains an atypical N-terminal glutaredoxin domain. Expression of the transcript of this isoform is found predominantly in testis but is also detected in ovary, spleen, heart, liver, kidney, and pancreas); Homo sapiens [Dammeyer 2008]
- squamous cell carcinoma cell; Homo sapiens [Javvadi 2010]
- STAV-AB cell; Homo sapiens [Rundloef 2007]
- STAV-FCS cell; Homo sapiens [Rundloef 2007]
- stem; Medicago truncatula [Alkhalfioui 2006, Montrichard 2019]
- stem (NTRC may be involved in the scavenging of peroxides produced in green tissues during the day or the night and in seeds during germination); Medicago truncatula [Alkhalfioui 2006]
- stomach; Homo sapiens [Rundlof 2004]
- synovial cell (thioredoxin reductase 1 is upregulated in synovial cell from patients with rheumatoid arthritis. TRXR1 suppresses hydrogen peroxide and inhibits apoptosis of rheumatoid arthritis synovial cells); Homo sapiens [Kabuyama 2008]
- synoviocyte (thioredoxin reductase activity in rheumatoid arthritis cells is significantly higher than in osteoarthritis cells); Homo sapiens [Lemarechal 2007]
- T-lymphocyte (development and differentiation of the cells from transgenic mice lacking Txnrd2 expression is not significantly impaired); Mus musculus [Geisberger 2007]
- teratocarcinoma cell; Homo sapiens [Rundlof 2004]
- testis; Homo sapiens, Fasciola hepatica [Rundlof 2004, Maggioli 2004, Ren 2018]
- testis (isoform TR3); Mus musculus, Rattus norvegicus [Turanov 2010a, Turanov 2010b]
- testis (isoform TrxR3 is primarily present in testis); Rattus norvegicus [Holmgren 2010]
- testis (transcription of TXNRD1 involves alternative splicing, leading to a number of transcripts also encoding isoforms of TrxR1 that differ from each other at their N-terminal domains. The TXNRD1_v3 isoform contains an atypical N-terminal glutaredoxin domain. Expression of the transcript of this isoform is found predominantly in testis but is also detected in ovary, spleen, heart, liver, kidney, and pancreas); Homo sapiens [Dammeyer 2008]
- THP-1 cell (Hg(II) potently inhibits (at concentrations of 5-50 nM) TrxR1 activity in both cell-free and intracellular assays); Homo sapiens [Reyes 2008]
- thymus; Bos taurus, Homo sapiens [Lundström 1990, Holmgren 1980, Nordberg 1998, Rundlof 2004]
- trachea; Homo sapiens [Rundlof 2004]
- trophozoite; Entamoeba histolytica [Arias 2007]
- U-1810 cell (TXNRD1_v3 is induced by estradiol or testosterone treatments); Homo sapiens [Dammeyer 2008]
- UM-SCC-1 cell; Homo sapiens [Javvadi 2010]
- uterine cervix; Homo sapiens [Rundlof 2004]
- uterus; Homo sapiens [Rundlof 2004]
- vascular endothelium; Mus musculus [Kameritsch 2021]
- WI-38 cell; Homo sapiens [Volonte 2009]
- ZL34 cell; Homo sapiens [Rundloef 2007]

References:
[Lundström 1990] Lundström, J.; Holmgren, A. Protein disulfide-isomerase is a substrate for thioredoxin reductase and has thioredoxin-like activity (1990), J. Biol. Chem., 265, 9114-9120.
[Schallreuter 1989a] Schallreuter, K.U.; Wood, J.M. Calcium regulates thioredoxin reductase in human metastatic melanoma (1989), Biochim. Biophys. Acta, 997, 242-247.
[Schallreuter 1989b] Schallreuter, K.U.; Pittelkow, M.R.; Wood, J.M. EF-Hands calcium binding regulates the thioredoxin reductase/thioredoxin electron transfer in human keratinocytes (1989), Biochem. Biophys. Res. Commun., 162, 1311-1316.
[Schallreuter 1989c] Schallreuter, K.U.; Wood, J.M. The stereospecific suicide inhibition of human melanoma thioredoxin reductase by 13-cis-retinoic acid (1989), Biochem. Biophys. Res. Commun., 160, 573-579.
[Schallreuter 1988] Schallreuter, K.U.; Wood, J.M. The activity and purification of membrane-associated thioredoxin reductase from human metastatic melanotic melanoma (1988), Biochim. Biophys. Acta, 967, 103-109.
[Florencio 1988] Florencio, F.J.; Yee, B.C.; Johnson, T.C.; Buchanan, B. An NADP/thioredoxin system in leaves: purification and characterization of NADP-thioredoxin reductase and thioredoxin h from spinach (1988), Arch. Biochem. Biophys., 266, 496-507.
[Luthman 1982] Luthman, M.; Holmgren, A. Rat liver thioredoxin and thioredoxin reductase: purification and characterization (1982), Biochemistry, 21, 6628-6633.
[Grankvist 1982] Grankvist, K.; Holmgren, A.; Luthman, M.; Täljedal, I.B. Thioredoxin and thioredoxin reductase in pancreatic islets may participate in diabetogenic free-radical production (1982), Biochem. Biophys. Res. Commun., 107, 1412-1418.
[Holmgren 1980] Holmgren, A.; Lyckeborg, C. Enzymatic reduction of alloxan by thioredoxin and NADPH-thioredoxin reductase (1980), Proc. Natl. Acad. Sci. USA, 77, 5149-5152.
[Larsson 1973] Larsson, A. Thioredoxin reductase from rat liver (1973), Eur. J. Biochem., 35, 346-349.
[Oblong 1993] Oblong, J.E.; Gasdaska, P.Y.; Sherrill, K.; Powis, G. Purification of human thioredoxin reductase: properties and characterization by absorption and circular dichroism spectroscopy (1993), Biochemistry, 32, 7271-7277.
[Martinez-Galisteo 1995] Martinez-Galisteo, E.; Padilla, C.A.; Holmgren, A.; Barcena, J.A. Characterization of mammalian thioredoxin reductase, thioredoxin and glutaredoxin by immunochemical methods (1995), Comp. Biochem. Physiol. B, 111, 17-25.
[Serrato 2002] Serrato, A.J.; Perez-Ruiz, J.M.; Cejudo, F.J. Cloning of thioredoxin h reductase and characterization of the thioredoxin reductase-thioredoxin h system from wheat (2002), Biochem. J., 367, 491-497.
[Liu 1997] Liu, S.Y.; Stadtman, T. Heparin-binding properties of selenium-containing thioredoxin reductase from HeLa cells and human lung adenocarcinoma cells (1997), Proc. Natl. Acad. Sci. USA, 94, 6138-6141.
[Tamura 1996] Tamura, T.; Stadtman, T.C. A new selenoprotein from human lung adenocarcinoma cells: purification, properties, and thioredoxin reductase activity (1996), Proc. Natl. Acad. Sci. USA, 93, 1006-1011.
[Nordberg 1998] Nordberg, J.; Zhong, L.; Holmgren, A.; Arner, E.S.J. Mammalian thioredoxin reductase is irreversibly inhibited by dinitrohalobenzenes by alkylation of both the redox active selenocysteine and its neighboring cysteine residue (1998), J. Biol. Chem., 273, 10835-10842.
[Sun 2001] Sun, Q.A.; Zappacosta, F.; Factor, V.M.; Wirth, P.J.; Hatfield, D.L.; Gladyshev, V.N. Heterogeneity within animal thioredoxin reductases. Evidence for alternative first exon splicing (2001), J. Biol. Chem., 276, 3106-3114.
[Gromer 2002] Gromer, S.; Gross, J.H. Methylseleninate is a substrate rather than an inhibitor of mammalian thioredoxin reductase: implications for the antitumor effects of selenium (2002), J. Biol. Chem., 277, 9701-9706.
[Rundlof 2004] Rundlof, A.K.; Janard, M.; Miranda-Vizuete, A.; Arner, E.S.J. Evidence for intriguingly complex transcription of human thioredoxin reductase 1 (2004), Free Radic. Biol. Med., 36, 641-656.
[Serrato 2004] Serrato, A.J.; Perez-Ruiz, J.M.; Spinola, M.C.; Cejudo, F.J. A novel NADPH thioredoxin reductase, localized in the chloroplast, which deficiency causes hypersensitivity to abiotic stress in Arabidopsis thaliana (2004), J. Biol. Chem., 279, 43821-43827.
[Maggioli 2004] Maggioli, G.; Piacenza, L.; Carambula, B.; Carmona, C. Purification, characterization, and immunolocalization of a thioredoxin reductase from adult (2004), J. Parasitol., 90, 205-211.
[Cassidy 2006] Cassidy, P.B.; Edes, K.; Nelson, C.C.; Parsawar, K.; Fitzpatrick, F.A.; Moos, P.J. Thioredoxin reductase is required for the inactivation of tumor suppressor p53 and for apoptosis induced by endogenous electrophiles (2006), Carcinogenesis, 27, 2538-2549.
[Urig 2006] Urig, S.; Lieske, J.; Fritz-Wolf, K.; Irmler, A.; Becker, K. Truncated mutants of human thioredoxin reductase 1 do not exhibit glutathione reductase activity (2006), FEBS Lett., 580, 3595-3600.
[Turanov 2006] Turanov, A.A.; Su, D.; Gladyshev, V.N. Characterization of alternative cytosolic forms and cellular targets of mouse mitochondrial thioredoxin reductase (2006), J. Biol. Chem., 281, 22953-22963.
[Gray 2007] Gray, J.P.; Heck, D.E.; Mishin, V.; Smith, P.J.; Hong, J.Y.; Thiruchelvam, M.; Cory-Slechta, D.A.; Laskin, D.L.; Laskin, J.D. Paraquat increases cyanide-insensitive respiration in murine lung epithelial cells by activating an NAD(P)H: paraquat oxidoreductase: Identification of the enzyme as thioredoxin reductase (2007), J. Biol. Chem., 282, 7939-7949.
[Alkhalfioui 2006] Alkhalfioui, F.; Renard, M.; Montrichard, F. Unique properties of NADP-thioredoxin reductase C in legumes (2006), J. Exp. Bot., 58, 969-978.
[Karunasinghe 2006] Karunasinghe, N.; Ferguson, L.R.; Tuckey, J.; Masters, J. Hemolysate thioredoxin reductase and glutathione peroxidase activities correlate with serum selenium in a group of New Zealand men at high prostate cancer risk (2006), J. Nutr., 136, 2232-2235.
[Matsuzaka 2005] Matsuzaka, Y.; Okamoto, K.; Mabuchi, T.; Iizuka, M.; Ozawa, A.; Oka, A.; Tamiya, G.; Kulski, J.K.; Inoko, H. Identification and characterization of novel variants of the thioredoxin reductase 3 new transcript 1 TXNRD3NT1 (2005), Mamm. Genome, 16, 41-49.
[Powis 2006] Powis, G.; Wipf, P.; Lynch, S.M.; Birmingham, A.; Kirkpatrick, D.L. Molecular pharmacology and antitumor activity of palmarumycin-based inhibitors of thioredoxin reductase (2006), Mol. Cancer Ther., 5, 630-636.
[Wang 2007] Wang, X.; Zhang, J.; Xu, T. Cyclophosphamide as a potent inhibitor of tumor thioredoxin reductase in vivo (2007), Toxicol. Appl. Pharmacol., 218, 88-95.
[Crosley 2007] Crosley, L.K.; Meplan, C.; Nicol, F.; Rundloef, A.K.; Arner, E.S.; Hesketh, J.E.; Arthur, J.R. Differential regulation of expression of cytosolic and mitochondrial thioredoxin reductase in rat liver and kidney (2007), Arch. Biochem. Biophys., 459, 178-188.
[Sohn 2007] Sohn, K.C.; Jang, S.; Choi, D.K.; Lee, Y.S.; Yoon, T.J.; Jeon, E.K.; Kim, K.H.; Seo, Y.J.; Lee, J.H.; Park, J.K.; Kim, C.D. Effect of thioredoxin reductase 1 on glucocorticoid receptor activity in human outer root sheath cells (2007), Biochem. Biophys. Res. Commun., 356, 810-815.
[Seyfried 2007] Seyfried, J.; Wuellner, U. Inhibition of thioredoxin reductase induces apoptosis in neuronal cell lines: role of glutathione and the MKK4/JNK pathway (2007), Biochem. Biophys. Res. Commun., 359, 759-764.
[Kabuyama 2008] Kabuyama, Y.; Kitamura, T.; Yamaki, J.; Homma, M.K.; Kikuchi, S.; Homma, Y. Involvement of thioredoxin reductase 1 in the regulation of redox balance and viability of rheumatoid synovial cells (2008), Biochem. Biophys. Res. Commun., 367, 491-496.
[Inarrea 2007] Inarrea, P.; Moini, H.; Han, D.; Rettori, D.; Aguilo, I.; Alava, M.A.; Iturralde, M.; Cadenas, E. Mitochondrial respiratory chain and thioredoxin reductase regulate intermembrane Cu,Zn-superoxide dismutase activity: implications for mitochondrial energy metabolism and apoptosis (2007), Biochem. J., 405, 173-179.
[Selenius 2008] Selenius, M.; Fernandes, A.P.; Brodin, O.; Bjoernstedt, M.; Rundloef, A.K. Treatment of lung cancer cells with cytotoxic levels of sodium selenite: effects on the thioredoxin system (2008), Biochem. Pharmacol., 75, 2092-2099.
[Hu 2007] Hu, Y.; Urig, S.; Koncarevic, S.; Wu, X.; Fischer, M.; Rahlfs, S.; Mersch-Sundermann, V.; Becker, K. Glutathione- and thioredoxin-related enzymes are modulated by sulfur-containing chemopreventive agents (2007), Biol. Chem., 388, 1069-1081.
[Geisberger 2007] Geisberger, R.; Kiermayer, C.; Hoemig, C.; Conrad, M.; Schmidt, J.; Zimber-Strobl, U.; Brielmeier, M. B- and T-cell-specific inactivation of thioredoxin reductase 2 does not impair lymphocyte development and maintenance (2007), Biol. Chem., 388, 1083-1090.
[Qiu 2008] Qiu, X.; Liu, Z.; Shao, W.Y.; Liu, X.; Jing, D.P.; Yu, Y.J.; An, L.K.; Huang, S.L.; Bu, X.Z.; Huang, Z.S.; Gu, L.Q. Synthesis and evaluation of curcumin analogues as potential thioredoxin reductase inhibitors (2008), Bioorg. Med. Chem., 16, 8035-8041.
[Park 2008] Park, S.M.; Jung, J.S.; Jang, M.S.; Kang, K.S.; Kang, S.K. Transforming growth factor-beta1 regulates the fate of cultured spinal cord-derived neural progenitor cells (2008), Cell Prolif., 41, 248-264.
[Zhang 2007] Zhang, Y.; Shen, X. Heat shock protein 27 protects L929 cells from cisplatin-induced apoptosis by enhancing Akt activation and abating suppression of thioredoxin reductase activity (2007), Clin. Cancer Res., 13, 2855-2864.
[Rundloef 2007] Rundloef, A.; Fernandes, A.P.; Selenius, M.; Babic, M.; Shariatgorji, M.; Nilsonne, G.; Ilag, L.L.; Dobra, K.; Bjoernstedt, M. Quantification of alternative mRNA species and identification of thioredoxin reductase 1 isoforms in human tumor cells (2007), Differentiation, 75, 123-132.
[Arias 2007] Arias, D.G.; Gutierrez, C.E.; Iglesias, A.A.; Guerrero, S.A. Thioredoxin-linked metabolism in Entamoeba histolytica (2007), Free Radic. Biol. Med., 42, 1496-1505.
[Marzano 2007] Marzano, C.; Gandin, V.; Folda, A.; Scutari, G.; Bindoli, A.; Rigobello, M.P. Inhibition of thioredoxin reductase by auranofin induces apoptosis in cisplatin-resistant human ovarian cancer cells (2007), Free Radic. Biol. Med., 42, 872-881.
[Lemarechal 2007] Lemarechal, H.; Anract, P.; Beaudeux, J.L.; Bonnefont-Rousselot, D.; Ekindjian, O.G.; Borderie, D. Impairment of thioredoxin reductase activity by oxidative stress in human rheumatoid synoviocytes (2007), Free Radic. Res., 41, 688-698.
[Trandafir 2007] Trandafir, F.; Hoogewijs, D.; Altieri, F.; Rivetti di Val Cervo, P.; Ramser, K.; Van Doorslaer, S.; Vanfleteren, J.R.; Moens, L.; Dewilde, S. Neuroglobin and cytoglobin as potential enzyme or substrate (2007), Gene, 398, 103-113.
[Cunnea 2007] Cunnea, P.; Fernandes, A.P.; Capitanio, A.; Eken, S.; Spyrou, G.; Bjoernstedt, M. Increased expression of specific thioredoxin family proteins; a pilot immunohistochemical study on human hepatocellular carcinoma (2007), Int. J. Immunopathol. Pharmacol., 20, 17-24.
[Cumming 2007] Cumming, R.C.; Dargusch, R.; Fischer, W.H.; Schubert, D. Increase in expression levels and resistance to sulfhydryl oxidation of peroxiredoxin isoforms in amyloid beta-resistant nerve cells (2007), J. Biol. Chem., 282, 30523-30534.
[Dammeyer 2008] Dammeyer, P.; Damdimopoulos, A.E.; Nordman, T.; Jimenez, A.; Miranda-Vizuete, A.; Arner, E.S. Induction of cell membrane protrusions by the N-terminal glutaredoxin domain of a rare splice variant of human thioredoxin reductase 1 (2008), J. Biol. Chem., 283, 2814-2821.
[Sordillo 2007] Sordillo, L.M.; OBoyle, N.; Gandy, J.C.; Corl, C.M.; Hamilton, E. Shifts in thioredoxin reductase activity and oxidant status in mononuclear cells obtained from transition dairy cattle (2007), J. Dairy Sci., 90, 1186-1192.
[Arbones-Mainar 2007] Arbones-Mainar, J.M.; Ross, K.; Rucklidge, G.J.; Reid, M.; Duncan, G.; Arthur, J.R.; Horgan, G.W.; Navarro, M.A.; Carnicer, R.; Arnal, C.; Osada, J.; de Roos, B. Extra virgin olive oils increase hepatic fat accumulation and hepatic antioxidant protein levels in APOE-/- mice (2007), J. Proteome Res., 6, 4041-4054.
[Reyes 2008] Reyes, D.Y.; Zuber, P. Activation of transcription initiation by Spx: formation of transcription complex and identification of a Cis-acting element required for transcriptional activation (2008), Mol. Microbiol., 69, 765-779.
[Zamudio 2007] Zamudio, S.; Kovalenko, O.; Vanderlelie, J.; Illsley, N.P.; Heller, D.; Belliappa, S.; Perkins, A.V. Chronic hypoxia in vivo reduces placental oxidative stress (2007), Placenta, 28, 846-853.
[Shahpiri 2008] Shahpiri, A.; Svensson, B.; Finnie, C. The NADPH-dependent thioredoxin reductase/thioredoxin system in germinating barley seeds: gene expression, protein profiles, and interactions between isoforms of thioredoxin h and thioredoxin reductase (2008), Plant Physiol., 146, 789-799.
[Yoo 2007] Yoo, M.H.; Xu, X.M.; Carlson, B.A.; Patterson, A.D.; Gladyshev, V.N.; Hatfield, D.L. Targeting thioredoxin reductase 1 reduction in cancer cells inhibits self-sufficient growth and DNA replication (2007), PLoS ONE, 2, e1112.
[Soerensen 2008] Soerensen, J.; Jakupoglu, C.; Beck, H.; Foerster, H.; Schmidt, J.; Schmahl, W.; Schweizer, U.; Conrad, M.; Brielmeier, M. The role of thioredoxin reductases in brain development (2008), PLoS ONE, 3, e1813.
[Lu 2007] Lu, J.; Chew, E.H.; Holmgren, A. Targeting thioredoxin reductase is a basis for cancer therapy by arsenic trioxide (2007), Proc. Natl. Acad. Sci. USA, 104, 12288-12293.
[Zhang 2008b] Zhang, J.; Wang, H.; Peng, D.; Taylor, E.W. Further insight into the impact of sodium selenite on selenoenzymes: high-dose selenite enhances hepatic thioredoxin reductase 1 activity as a consequence of liver injury (2008), Toxicol. Lett., 176, 223-229.
[Du 2009] Du, Y.; Wu, Y.; Cao, X.; Cui, W.; Zhang, H.; Tian, W.; Ji, M.; Holmgren, A.; Zhong, L. Inhibition of mammalian thioredoxin reductase by black tea and its constituents: implications for anticancer actions (2009), Biochimie, 91, 434-444.
[Volonte 2009] Volonte, D.; Galbiati, F. Inhibition of thioredoxin reductase 1 by caveolin 1 promotes stress-induced premature senescence (2009), EMBO Rep., 10, 1334-1340.
[Kirchsteiger 2009] Kirchsteiger, K.; Pulido, P.; Gonzalez, M.; Cejudo, F.J. NADPH thioredoxin reductase C controls the redox status of chloroplast 2-Cys peroxiredoxins in Arabidopsis thaliana (2009), Mol. Plant, 2, 298-307.
[Singh 2008] Singh, S.S.; Li, Y.; Ford, O.H.; Wrzosek, C.S.; Mehedint, D.C.; Titus, M.A.; Mohler, J.L. Thioredoxin reductase 1 expression and castration-recurrent growth of prostate cancer (2008), Transl. Oncol., 1, 153-157.
[Holmgren 2010] Holmgren, A.; Lu, J. Thioredoxin and thioredoxin reductase: current research with special reference to human disease (2010), Biochem. Biophys. Res. Commun., 396, 120-124.
[Turanov 2010a] Turanov, A.A.; Kehr, S.; Marino, S.M.; Yoo, M.H.; Carlson, B.A.; Hatfield, D.L.; Gladyshev, V.N. Mammalian thioredoxin reductase 1: roles in redox homoeostasis and characterization of cellular targets (2010), Biochem. J., 430, 285-293.
[Damdimopoulou 2009] Damdimopoulou, P.E.; Miranda-Vizuete, A.; Arner, E.S.; Gustafsson, J.A.; Damdimopoulos, A.E. The human thioredoxin reductase-1 splice variant TXNRD1_v3 is an atypical inducer of cytoplasmic filaments and cell membrane filopodia (2009), Biochim. Biophys. Acta, 1793, 1588-1596.
[Wagner 2010] Wagner, C.; Sudati, J.H.; Nogueira, C.W.; Rocha, J.B. In vivo and in vitro inhibition of mice thioredoxin reductase by methylmercury (2010), Biometals, 23, 1171-1177.
[Sorrentino 2011] Sorrentino, F.; Karioti, A.; Gratteri, P.; Rigobello, M.P.; Scutari, G.; Messori, L.; Bindoli, A.; Chioccioli, M.; Gabbiani, C.; Bergonzi, M.C.; Bilia, A.R. Hypericins and thioredoxin reductase: Biochemical and docking studies disclose the molecular basis for effective inhibition by naphthodianthrones (2011), Bioorg. Med. Chem., 19, 631-641.
[Javvadi 2010] Javvadi, P.; Hertan, L.; Kosoff, R.; Datta, T.; Kolev, J.; Mick, R.; Tuttle, S.W.; Koumenis, C. Thioredoxin reductase-1 mediates curcumin-induced radiosensitization of squamous carcinoma cells (2010), Cancer Res., 70, 1941-1950.
[Yang 2010a] Yang, H.; Kang, M.; Guo, X.; Xu, B. Cloning, structural features, and expression analysis of the gene encoding thioredoxin reductase 1 from Apis cerana cerana (2010), Comp. Biochem. Physiol. B, 156, 229-236.
[Prast-Nielsen 2010] Prast-Nielsen, S.; Cebula, M.; Pader, I.; Arner, E.S. Noble metal targeting of thioredoxin reductase--covalent complexes with thioredoxin and thioredoxin-related protein of 14 kDa triggered by cisplatin (2010), Free Radic. Biol. Med., 49, 1765-1778.
[Rigobello 2010] Rigobello, M.P.; Bindoli, A. Mitochondrial thioredoxin reductase purification, inhibitor studies, and role in cell signaling (2010), Methods Enzymol., 474, 109-122.
[Turanov 2010b] Turanov, A.A.; Hatfield, D.L.; Gladyshev, V.N. Characterization of protein targets of mammalian thioredoxin reductases (2010), Methods Enzymol., 474, 245-254.
[Yan 2009] Yan, C.; Shieh, B.; Reigan, P.; Zhang, Z.; Colucci, M.A.; Chilloux, A.; Newsome, J.J.; Siegel, D.; Chan, D.; Moody, C.J.; Ross, D. Potent activity of indolequinones against human pancreatic cancer: identification of thioredoxin reductase as a potential target (2009), Mol. Pharmacol., 76, 163-172.
[Lepistoe 2009] Lepistoe, A.; Kangasjaervi, S.; Luomala, E.M.; Brader, G.; Sipari, N.; Keraenen, M.; Keinaenen, M.; Rintamaeki, E. Chloroplast NADPH-thioredoxin reductase interacts with photoperiodic development in Arabidopsis (2009), Plant Physiol., 149, 1261-1276.
[Nair 2012] Nair, P.M.; Choi, J. Characterization and transcriptional regulation of thioredoxin reductase 1 on exposure to oxidative stress inducing environmental pollutants in Chironomus riparius (2012), Comp. Biochem. Physiol. B, 161, 134-139.
[Parrilha 2014] Parrilha, G.L.; Ferraz, K.S.; Lessa, J.A.; de Oliveira, K.N.; Rodrigues, B.L.; Ramos, J.P.; Souza-Fagundes, E.M.; Ott, I.; Beraldo, H. Metal complexes with 2-acetylpyridine-N(4)-orthochlorophenylthiosemicarbazone cytotoxicity and effect on the enzymatic activity of thioredoxin reductase and glutathione reductase (2014), Eur. J. Med. Chem., 84, 537-544 .
[Pirazzini 2013] Pirazzini, M.; Bordin, F.; Rossetto, O.; Shone, C.; Binz, T.; Montecucco, C. The thioredoxin reductase-thioredoxin system is involved in the entry of tetanus and botulinum neurotoxins in the cytosol of nerve terminals (2013), FEBS Lett., 587, 150-155 .
[Bernal-Bayard 2014] Bernal-Bayard, P.; Ojeda, V.; Hervas, M.; Cejudo, F.J.; Navarro, J.A.; Velazquez-Campoy, A.; Perez-Ruiz, J.M. Molecular recognition in the interaction of chloroplast 2-Cys peroxiredoxin with NADPH-thioredoxin reductase C (NTRC) and thioredoxin x (2014), FEBS Lett., 588, 4342-4347 .
[Toivola 2013] Toivola, J.; Nikkanen, L.; Dahlstroem, K.M.; Salminen, T.A.; Lepistoe, A.; Vignols, H.F.; Rintamaeki, E. Overexpression of chloroplast NADPH-dependent thioredoxin reductase in Arabidopsis enhances leaf growth and elucidates in vivo function of reductase and thioredoxin domains (2013), Front. Plant Sci., 4, 389 .
[Wang 2013] Wang, P.; Wu, Y.; Li, X.; Ma, X.; Zhong, L. Thioredoxin and thioredoxin reductase control tissue factor activity by thiol redox-dependent mechanism (2013), J. Biol. Chem., 288, 3346-3358 .
[Smiri 2013] Smiri, M.; Jelali, N.; El Ghoul, J. Cadmium affects the NADP-thioredoxin reductase/thioredoxin system in germinating pea seeds (2013), J. Plant Interact., 8, 125-133 .
[Najera 2017] Najera, V.A.; Gonzalez, M.C.; Perez-Ruiz, J.M.; Cejudo, F.J. An event of alternative splicing affects the expression of the NTRC gene, encoding NADPH-thioredoxin reductase C, in seed plants (2017), Plant Sci., 258, 21-28 .
[Temel 2017] Temel, Y.; Kufrevioglu, Ã.; Ciftci, M. Investigation of the effects of purification and characterization of turkey (Meleagris gallopavo) liver mitochondrial thioredoxin reductase enzyme and some metal ions on enzyme activity (2017), Turk. J. Chem., 41, 48-60 .
[Ren 2018] Ren, X.; Zou, L.; Lu, J.; Holmgren, A. Selenocysteine in mammalian thioredoxin reductase and application of ebselen as a therapeutic (2018), Free Radic. Biol. Med., 127, 238-247 .
[Nikkanen 2019] Nikkanen, L.; Guinea Diaz, M.; Toivola, J.; Tiwari, A.; Rintamaeki, E. Multilevel regulation of non-photochemical quenching andstate transitions by chloroplast NADPH-dependent thioredoxin reductase (2019), Physiol. Plant., 166, 211-225 .
[Cejudo 2021] Cejudo, F.J.; Gonzalez, M.C.; Perez-Ruiz, J.M. Redox regulation of chloroplast metabolism (2021), Plant Physiol., 186, 9-21 .
[Kameritsch 2021] Kameritsch, P.; Singer, M.; Nuernbergk, C.; Rios, N.; Reyes, A.M.; Schmidt, K.; Kirsch, J.; Schneider, H.; Mueller, S.; Pogoda, K.; Cui, R.; Kirchner, T.; de Wit, C.; Lange-Sperandio, B.; Pohl, U.; Conrad, M.; Radi, R.; Beck, H. The mitochondrial thioredoxin reductase system (TrxR2) in vascular endothelium controls peroxynitrite levels and tissue integrity (2021), Proc. Natl. Acad. Sci. USA, 118, e1921828118 .
[Montrichard 2019] Montrichard, F.; Frendo, P.; Rey, P.; Buchanan, B. Role of thioredoxins and NADP-thioredoxin reductases in legume seeds and seedlings (2019), The Model Legume Medicago truncatula (ed. de Bruijn F.), 2019, 80-91 .